iBsu1103 (BioModels MODEL2408030002): Reactions with no subsystem
Organism: an unnamed organism
5 reactions and 6 genes.

reaction | equation | compartment | EC | gene rule | PMID
Biomass00006: Biomass | 105 H2O_H2O + 105.003 ATP_C10H13N5O13P3 + 0.01822 NAD+_C21H26N7O14P2 + 0.0002367 NADPH_C21H27N7O17P3 + 0.001053 NADP+_C21H26N7O17P3 + 0.000127618 CoA_C21H33N7O16P3S + 0.0008548 Pyrophosphate_H2O7P2 + 0.005253 AMP_C10H13N5O7P + 0.0002215 GDP_C10H13N5O11P2 + 0.0004883 GTP_C10H13N5O14P3 + 0.001153 CMP_C9H13N3O8P + 0.0006105 CTP_C9H13N3O14P3 + 0.002983 ca2_Ca + 0.0002924 CDP_C9H13N3O11P2 + 0.0005939 GMP_C10H13N5O8P + 0.000206831 10 Formyltetrahydrofolate + 0.6576 Potassium_K + 0.09474 Magnesium_Mg + 0.003209 Fe3+_Fe + 0.00014977 mql7_C46H66O2 + 0.026 DNA_C15H23O13P2R3 + 0.0655 mRNA + 0.5284 Protein_C4H5N2O3R2 + 0.2242 Cell wall + 0.0304 Lipoteichoic_acid content + 0.076 Lipid composition -> 104.997 ADP_C10H13N5O10P2 + 104.987 Orthophosphate_HO4P + Biomass | cytosol | - | - | -
rxn80001: isocitrate dehydrogenase | 2 Oxoglutarate <-> Isocitrate_C6H5O7 | cytosol | - | MUY_03205 | -
rxn80002: 2-oxoglutarate dehydrogenase | 2 Oxoglutarate <-> Succinyl CoA | cytosol | - | MUY_02317 | -
rxn50001: PGA synthesis | 0.23 L Glutamate + 0.77 D Glutamate -> poly gamma glutamic acid (C5H7O)n | cytosol | - | MUY_03971 and MUY_03972 and MUY_03973 and MUY_03974 | -
EX_cd2_e: Cadmium exchange | cd2_Cd <-> Cadmium_Cd | extracellular | - | - | -

Genes: MUY_03205, MUY_02317, MUY_03971, MUY_03972, MUY_03973, MUY_03974